Complex: BRCA1-A complex
Organism: Homo sapiens
Complex Portal accession: CPX-4425
Also called: BRCA1-RAP80 complex; ARISC-BRCA1-RAP80 complex

Deubiquitinase complex that predominantly binds polyubiquitin chains and specifically recognizes Lys-63-linked ubiquitinated histones H2A and H2AX (P16104) at DNA lesions sites, and targets the BRCA1-BARD1 heterodimer (CPX-715) to sites of DNA damage at double-strand breaks (DSBs). Critical for G2-M checkpoint control in response to ionising radiation, to ensure that entry into mitosis is transiently inhibited to avoid aberrant chromosome segregation. BRCA1-A complex may play an important role in breast and ovarian cancers.

Properties: pSPxF motif of ABRAXAS1 binds in a cleft formed at the junction of two BRCA1 C-terminal (BRCT) domains in a two-anchor mode and the structural integrity of both binding sites is essential for peptide recognition. ABRAXAS1 C terminus S404 is phosphorylated in response to ionizing radiation (IR). Phosphorylated S404 promotes formation of a stable dimer of BRCA1 - ABRAXAS1 complex. BRCC36 and UIMC1 (RAP80) are the driver subunits for its Lys63-specific deubiquitination activity.

Gene Ontology: Lys63-specific deubiquitinase activity (GO:0061578); mitotic G2/M transition checkpoint (GO:0044818); nucleus (GO:0005634); BRCA1-A complex (GO:0070531); K63-linked polyubiquitin modification-dependent protein binding (GO:0070530); regulation of DNA repair (GO:0006282)

Components:
zinc(2+) (CHEBI:29105)
the complex BRCA1-BARD1 complex (CPX-715)
BRCC3 (Lys-63-specific deubiquitinase BRCC36, UniProt P46736)
ABRAXAS1 (BRCA1-A complex subunit Abraxas 1, UniProt Q6UWZ7)
UIMC1 (BRCA1-A complex subunit RAP80, UniProt Q96RL1)
BABAM1 (BRISC and BRCA1-A complex member 1, UniProt Q9NWV8)
BABAM2 (BRISC and BRCA1-A complex member 2, UniProt Q9NXR7)

All protein subunits: ABRAXAS1, BABAM1, BABAM2, BARD1, BRCA1, BRCC3, UIMC1
Disease: Hereditary breast and ovarian cancer syndrome [Orphanet:145]: An autosomal dominant inherited syndrome caused by mutations in the BRCA1 or BRCA2 genes. Patients are at high risk of developing breast cancer, particularly before the age of fifty, high risk of developing a second primary breast cancer, and high risk of developing both breast and ovarian cancer.
EC: 3.4.19.-
Reactome: R-HSA-5683386
PDB structures: 1jm7, 4y18, 4u4a, 4jlu, 4y2g
hu.MAP: huMAP3_00528.1
Evidence: biological system reconstruction evidence based on inference from background scientific knowledge used in manual assertion (ECO:0005547)
References: PMID 20656689, PMID 25400280, PMID 22369660, PMID 26778126